MNXR175199: xenobiotic-transporting ATPase

Reaction: H(+) (MNXM1) [side 1] + ADP (MNXM40333) [side 1] + viomycin (MNXM737072) [side 2] + phosphate (MNXM9) [side 1] = ATP (MNXM3) [side 1] + viomycin (MNXM737072) [side 1] + H2O (WATER) [side 1]
Mass and charge balanced. Transport between compartments.
EC numbers: 3.6.3.44 (Transferred entry: 7.6.2.2)

The same reaction in each source database:
- ModelSEED rxn18897 (xenobiotic-transporting ATPase; 3.6.3.44-RXN.ce.metaexp.VIOMYCIN_VIOMYCIN; ATP phosphohydrolase (steroid-exporting); ATP phosphohydrolase (xenobiotic-exporting); MDR protein; P-glycoprotein; PDR protein; multidrug-resistance protein; pleiotropic-drug-resistance protein; steroid-transporting ATPase): H2O [inside] + ATP [inside] + Viomycin [inside] = ADP [inside] + Phosphate [inside] + H+ [inside] + Viomycin [outside]
